Odad2 (MGI:MGI:1922184)
GO-CAM causal activity model. Organism: Mus musculus.

Annotated activities:
- Odad2 acts causally upstream of or within cilium movement (occurs in trachea epithelium; occurs in tracheal epithelial cell) [mutant phenotype: PMID 23849778]
- Odad2 acts causally upstream of or within ventricular system development (occurs in brain ventricle) [mutant phenotype: PMID 23849778]
- Odad2 acts causally upstream of or within outer dynein arm assembly (occurs in trachea epithelium; occurs in tracheal epithelial cell) [mutant phenotype: PMID 23849778]
- Odad2 acts causally upstream of or within determination of left/right symmetry (occurs in EMAPA:188889) [mutant phenotype: PMID 23849778]
- Odad2 acts causally upstream of or within heart development [mutant phenotype: PMID 25807483]
- Odad2 has no recorded molecular function [no data found: GO_REF:0000015]
- Odad2 acts causally upstream of or within determination of left/right symmetry (occurs in heart) [mutant phenotype: PMID 23849778]
- Odad2 acts causally upstream of or within determination of left/right symmetry [mutant phenotype: PMID 25807483]
Other statements:
- Odad2 (located in axoneme) [sequence orthology: GO_REF:0000008]
- Odad2 (located in ciliary base) [sequence orthology: GO_REF:0000008]